S-adenosylmethioninamine biosynthesis in Yersinia pestis

Class: Amine and polyamine biosynthesis

Sub-pathway: S-adenosylmethioninamine from S-adenosyl-L-methionine
Step 1 of 1: S-adenosylmethionine decarboxylase proenzyme, gene speD (YPO3412), UniProt Q8ZBJ7, EC 4.1.1.50
  S-adenosyl-L-methionine + H(+) = S-adenosyl 3-(methylsulfanyl)propylamine + CO2 [RHEA:15981]
  Cofactors: pyruvate
  Function: Catalyzes the decarboxylation of S-adenosylmethionine to S-adenosylmethioninamine (dcAdoMet), the propylamine donor required for the synthesis of the polyamines spermine and spermidine from the diamine putrescine.
  Evidence for the pathway: by sequence model
